Flunidazole (USAN/INN)
KEGG drug D04213

Properties
Formula: C11H10FN3O3
Exact mass: 251.0706
Mol weight: 251.21

Efficacy
Antiprotozoal

Class
Antiparasitic
DG01884  Imidazole antiprotozoal

Classification
Drug groups > Antiparasitic > DG01884  Imidazole antiprotozoal

Comment
Nitroimidazole derivative

Cross-references
CAS: 4548-15-6
PubChem: 47206159
LigandBox: D04213
J-GLOBAL: J8.746G
